Pathway: IMP biosynthesis via de novo pathway
Organism: Acaryochloris marina (strain MBIC 11017)

Class: Purine metabolism

Sub-pathway: 5-amino-1-(5-phospho-D-ribosyl)imidazole from N(2)-formyl-N(1)-(5-phospho-D-ribosyl)glycinamide
Step 1 of 2: Phosphoribosylformylglycinamidine synthase subunit PurL, gene purL (AM1_2612), UniProt B0C6R3, EC 6.3.5.3
  N(2)-formyl-N(1)-(5-phospho-beta-D-ribosyl)glycinamide + L-glutamine + ATP + H2O = 2-formamido-N(1)-(5-O-phospho-beta-D-ribosyl)acetamidine + L-glutamate + ADP + phosphate + H(+) [RHEA:17129]
  Location: Cytoplasm
  Function: Part of the phosphoribosylformylglycinamidine synthase complex involved in the purines biosynthetic pathway. Catalyzes the ATP-dependent conversion of formylglycinamide ribonucleotide (FGAR) and glutamine to yield formylglycinamidine ribonucleotide (FGAM) and glutamate. The FGAM synthase complex is composed of three subunits. PurQ produces an ammonia molecule by converting glutamine to glutamate. PurL transfers the ammonia molecule to FGAR to form FGAM in an ATP-dependent manner. PurS interacts with PurQ and PurL and is thought to assist in the transfer of the ammonia molecule from PurQ to PurL.
  Evidence for the pathway: by sequence model
Step 1 of 2: Phosphoribosylformylglycinamidine synthase subunit PurQ, gene purQ (AM1_1434), UniProt B0C7S1, EC 6.3.5.3, 3.5.1.2
  N(2)-formyl-N(1)-(5-phospho-beta-D-ribosyl)glycinamide + L-glutamine + ATP + H2O = 2-formamido-N(1)-(5-O-phospho-beta-D-ribosyl)acetamidine + L-glutamate + ADP + phosphate + H(+) [RHEA:17129]
  L-glutamine + H2O = L-glutamate + NH4(+) [RHEA:15889]
  Location: Cytoplasm
  Function: Part of the phosphoribosylformylglycinamidine synthase complex involved in the purines biosynthetic pathway. Catalyzes the ATP-dependent conversion of formylglycinamide ribonucleotide (FGAR) and glutamine to yield formylglycinamidine ribonucleotide (FGAM) and glutamate. The FGAM synthase complex is composed of three subunits. PurQ produces an ammonia molecule by converting glutamine to glutamate. PurL transfers the ammonia molecule to FGAR to form FGAM in an ATP-dependent manner. PurS interacts with PurQ and PurL and is thought to assist in the transfer of the ammonia molecule from PurQ to PurL.
  Evidence for the pathway: by sequence model

Sub-pathway: 5-amino-1-(5-phospho-D-ribosyl)imidazole-4-carboxamide from 5-amino-1-(5-phospho-D-ribosyl)imidazole-4-carboxylate
Step 1 of 2: Phosphoribosylaminoimidazole-succinocarboxamide synthase, gene purC (AM1_0588), UniProt B0CD47, EC 6.3.2.6
  5-amino-1-(5-phospho-D-ribosyl)imidazole-4-carboxylate + L-aspartate + ATP = (2S)-2-[5-amino-1-(5-phospho-beta-D-ribosyl)imidazole-4-carboxamido]succinate + ADP + phosphate + 2 H(+) [RHEA:22628]
  Evidence for the pathway: by sequence model

Sub-pathway: 5-formamido-1-(5-phospho-D-ribosyl)imidazole-4-carboxamide from 5-amino-1-(5-phospho-D-ribosyl)imidazole-4-carboxamide (10-formyl THF route)
Step 1 of 1: Bifunctional purine biosynthesis protein PurH, gene purH (AM1_5779), UniProt B0BZH9, EC 2.1.2.3, 3.5.4.10
  (6R)-10-formyltetrahydrofolate + 5-amino-1-(5-phospho-beta-D-ribosyl)imidazole-4-carboxamide = 5-formamido-1-(5-phospho-D-ribosyl)imidazole-4-carboxamide + (6S)-5,6,7,8-tetrahydrofolate [RHEA:22192]
  IMP + H2O = 5-formamido-1-(5-phospho-D-ribosyl)imidazole-4-carboxamide [RHEA:18445]
  Evidence for the pathway: by sequence model

Sub-pathway: IMP from 5-formamido-1-(5-phospho-D-ribosyl)imidazole-4-carboxamide
Step 1 of 1: Bifunctional purine biosynthesis protein PurH, gene purH (AM1_5779), UniProt B0BZH9, EC 2.1.2.3, 3.5.4.10
  (6R)-10-formyltetrahydrofolate + 5-amino-1-(5-phospho-beta-D-ribosyl)imidazole-4-carboxamide = 5-formamido-1-(5-phospho-D-ribosyl)imidazole-4-carboxamide + (6S)-5,6,7,8-tetrahydrofolate [RHEA:22192]
  IMP + H2O = 5-formamido-1-(5-phospho-D-ribosyl)imidazole-4-carboxamide [RHEA:18445]
  Evidence for the pathway: by sequence model
